BARHL2: pathway-derived functional interactions
Reactome functional interaction network. Organism: Homo sapiens.

- BARHL2 is acted on by [expression control] CTBP2, TCF12.